Relations of Homo sapiens UGT2B15 in Recon X, through Pathway Commons
Pathway Commons derived these pairs by rule from the database's reactions. Any PMIDs belong to those reactions, and may not test the pair.

UGT2B15 catalyses a step that follows the step catalysed by CYP26B1 [PMID 8295481, 10823918, 12091498]; EPHX1 [PMID 10933884]; SLC35D1 [PMID 1339448, 2229315, 2627761, 3090812, 3988241, 7263841 and 14 more]; STS [PMID 2765556, 3988241, 7263841, 8333863, 8767510, 11861502].
UGT2B15 controls consumption of 3,3',5-triiodo-L-thyronine [PMID 7263841, 8405382]; 3,3'-diiodo-L-thyronine [PMID 7263841]; 3,5-Diiodothyronine [PMID 3988241, 7263841, 8333863]; 9-cis-retinoate [PMID 8295481]; L-thyroxine [PMID 7263841, 8405382]; N-hydroxy-MeIQx [PMID 10537291]; UDP-alpha-D-glucuronate(3-) [PMID 1339448, 2229315, 2627761, 3090812, 3988241, 7263841 and 17 more]; isotretinoin [PMID 10702251].
UGT2B15 controls production of 10-Hydroxy-octadec-12Z-enoate-9-beta-D-glucuronide [PMID 10933884]; 12-Hydroxy-13-O-D-glucuronoside-octadec-9Z-enoate [PMID 10933884]; 12-O-D-Glucuronoside-13-hydroxyoctadec-9Z-enoate [PMID 10933884]; 4-Oxo-9-cis-retinoyl-beta-glucuronide [PMID 8295481]; 9-Hydroxy-10-O-D-glucuronoside-12Z-octadecenoate [PMID 10933884]; 9-cis-retinoyl-beta-D-glucuronide [PMID 8295481]; UDP(3-) [PMID 1339448, 2229315, 2627761, 3090812, 3988241, 7263841 and 15 more]; rac-4-Hydroxy-4-O-(beta-D-glucuronide)-all-trans-retinyl acetate [PMID 10702251]; rac-5,6-Epoxy-retinoyl-beta-D-glucuronide [PMID 10702251].